Organism: Homo sapiens
General function: Involved in calcium ion binding
Specific function: Low affinity receptor for acetylcholine known to be targeted by disease-causing pemphigus vulgaris antibodies in keratinocytes
Domains: Annexin (PF00191)

Associated metabolites:
PS(16:0/16:0); PS(18:0/18:1(9Z)); PS(18:0/20:0); PS(18:0/20:4(8Z,11Z,14Z,17Z)); PS(18:0/22:5(7Z,10Z,13Z,16Z,19Z)); PS(18:0/22:6(4Z,7Z,10Z,13Z,16Z,19Z)); PS(14:0/14:0); PS(14:0/14:1(9Z)); PS(14:0/16:0); PS(14:0/16:1(9Z)); PS(14:0/18:0); PS(14:0/18:1(9Z)); PS(14:0/18:2(9Z,12Z)); PS(14:0/18:3(9Z,12Z,15Z)); PS(14:0/20:3(8Z,11Z,14Z)); PS(14:0/20:4(5Z,8Z,11Z,14Z)); PS(14:0/22:6(4Z,7Z,10Z,13Z,16Z,19Z)); PS(14:1(9Z)/14:0); PS(14:1(9Z)/14:1(9Z)); PS(14:1(9Z)/16:0); PS(14:1(9Z)/16:1(9Z)); PS(14:1(9Z)/18:0); PS(14:1(9Z)/18:1(9Z)); PS(14:1(9Z)/18:2(9Z,12Z)); PS(14:1(9Z)/18:3(9Z,12Z,15Z)); PS(14:1(9Z)/20:3(8Z,11Z,14Z)); PS(14:1(9Z)/20:4(5Z,8Z,11Z,14Z)); PS(14:1(9Z)/22:6(4Z,7Z,10Z,13Z,16Z,19Z)); PS(16:0/14:0); PS(16:0/14:1(9Z)); PS(16:0/16:1(9Z)); PS(16:0/18:0); PS(16:0/18:1(9Z)); PS(16:0/18:2(9Z,12Z)); PS(16:0/18:3(9Z,12Z,15Z)); PS(16:0/20:3(8Z,11Z,14Z)); PS(16:0/20:4(5Z,8Z,11Z,14Z)); PS(16:0/22:6(4Z,7Z,10Z,13Z,16Z,19Z)); PS(16:1(9Z)/14:0); PS(16:1(9Z)/14:1(9Z)); PS(16:1(9Z)/16:0); PS(16:1(9Z)/16:1(9Z)); PS(16:1(9Z)/18:0); PS(16:1(9Z)/18:1(9Z)); PS(16:1(9Z)/18:2(9Z,12Z)); PS(16:1(9Z)/18:3(9Z,12Z,15Z)); PS(16:1(9Z)/20:3(8Z,11Z,14Z)); PS(16:1(9Z)/20:4(5Z,8Z,11Z,14Z)); PS(16:1(9Z)/22:6(4Z,7Z,10Z,13Z,16Z,19Z)); PS(18:0/14:0); PS(18:0/14:1(9Z)); PS(18:0/16:0); PS(18:0/16:1(9Z)); PS(18:0/18:0); PS(18:0/18:2(9Z,12Z)); PS(18:0/18:3(9Z,12Z,15Z)); PS(18:0/20:3(8Z,11Z,14Z)); PS(18:0/20:4(5Z,8Z,11Z,14Z)); PS(18:1(9Z)/14:0); PS(18:1(9Z)/14:1(9Z)); PS(18:1(9Z)/16:0); PS(18:1(9Z)/16:1(9Z)); PS(18:1(9Z)/18:0); PS(18:1(9Z)/18:1(9Z)); PS(18:1(9Z)/18:2(9Z,12Z)); PS(18:1(9Z)/18:3(9Z,12Z,15Z)); PS(18:1(9Z)/20:3(8Z,11Z,14Z)); PS(18:1(9Z)/20:4(5Z,8Z,11Z,14Z)); PS(18:1(9Z)/22:6(4Z,7Z,10Z,13Z,16Z,19Z)); PS(18:2(9Z,12Z)/14:0); PS(18:2(9Z,12Z)/14:1(9Z)); PS(18:2(9Z,12Z)/16:0); PS(18:2(9Z,12Z)/16:1(9Z)); PS(18:2(9Z,12Z)/18:0); PS(18:2(9Z,12Z)/18:1(9Z)); PS(18:2(9Z,12Z)/18:2(9Z,12Z)); PS(18:2(9Z,12Z)/18:3(9Z,12Z,15Z)); PS(18:2(9Z,12Z)/20:3(8Z,11Z,14Z)); PS(18:2(9Z,12Z)/20:4(5Z,8Z,11Z,14Z)); PS(18:2(9Z,12Z)/22:6(4Z,7Z,10Z,13Z,16Z,19Z)); PS(18:3(9Z,12Z,15Z)/14:0); PS(18:3(9Z,12Z,15Z)/14:1(9Z)); PS(18:3(9Z,12Z,15Z)/16:0); PS(18:3(9Z,12Z,15Z)/16:1(9Z)); PS(18:3(9Z,12Z,15Z)/18:0); PS(18:3(9Z,12Z,15Z)/18:1(9Z)); PS(18:3(9Z,12Z,15Z)/18:2(9Z,12Z)); PS(18:3(9Z,12Z,15Z)/18:3(9Z,12Z,15Z)); PS(18:3(9Z,12Z,15Z)/20:3(8Z,11Z,14Z)); PS(18:3(9Z,12Z,15Z)/20:4(5Z,8Z,11Z,14Z)); PS(18:3(9Z,12Z,15Z)/22:6(4Z,7Z,10Z,13Z,16Z,19Z)); PS(20:3(8Z,11Z,14Z)/14:0); PS(20:3(8Z,11Z,14Z)/14:1(9Z)); PS(20:3(8Z,11Z,14Z)/16:0); PS(20:3(8Z,11Z,14Z)/16:1(9Z)); PS(20:3(8Z,11Z,14Z)/18:0); PS(20:3(8Z,11Z,14Z)/18:1(9Z)); PS(20:3(8Z,11Z,14Z)/18:2(9Z,12Z)); PS(20:3(8Z,11Z,14Z)/18:3(9Z,12Z,15Z)); PS(20:3(8Z,11Z,14Z)/20:3(8Z,11Z,14Z)); PS(20:3(8Z,11Z,14Z)/20:4(5Z,8Z,11Z,14Z)); PS(20:3(8Z,11Z,14Z)/22:6(4Z,7Z,10Z,13Z,16Z,19Z)); PS(20:4(5Z,8Z,11Z,14Z)/14:0); PS(20:4(5Z,8Z,11Z,14Z)/14:1(9Z)); PS(20:4(5Z,8Z,11Z,14Z)/16:0); PS(20:4(5Z,8Z,11Z,14Z)/16:1(9Z)); PS(20:4(5Z,8Z,11Z,14Z)/18:0); PS(20:4(5Z,8Z,11Z,14Z)/18:1(9Z)); PS(20:4(5Z,8Z,11Z,14Z)/18:2(9Z,12Z)); PS(20:4(5Z,8Z,11Z,14Z)/18:3(9Z,12Z,15Z)); PS(20:4(5Z,8Z,11Z,14Z)/20:3(8Z,11Z,14Z)); PS(20:4(5Z,8Z,11Z,14Z)/20:4(5Z,8Z,11Z,14Z)); PS(20:4(5Z,8Z,11Z,14Z)/22:6(4Z,7Z,10Z,13Z,16Z,19Z)); PS(22:6(4Z,7Z,10Z,13Z,16Z,19Z)/14:0); PS(22:6(4Z,7Z,10Z,13Z,16Z,19Z)/14:1(9Z)); PS(22:6(4Z,7Z,10Z,13Z,16Z,19Z)/16:0); PS(22:6(4Z,7Z,10Z,13Z,16Z,19Z)/16:1(9Z)); PS(22:6(4Z,7Z,10Z,13Z,16Z,19Z)/18:0); PS(22:6(4Z,7Z,10Z,13Z,16Z,19Z)/18:1(9Z)); PS(22:6(4Z,7Z,10Z,13Z,16Z,19Z)/18:2(9Z,12Z)); PS(22:6(4Z,7Z,10Z,13Z,16Z,19Z)/18:3(9Z,12Z,15Z)); PS(22:6(4Z,7Z,10Z,13Z,16Z,19Z)/20:3(8Z,11Z,14Z)); PS(22:6(4Z,7Z,10Z,13Z,16Z,19Z)/20:4(5Z,8Z,11Z,14Z)); PS(22:6(4Z,7Z,10Z,13Z,16Z,19Z)/22:6(4Z,7Z,10Z,13Z,16Z,19Z))

Gene Ontology:
Function: cation binding; calcium-dependent phospholipid binding; phospholipid binding; lipid binding; calcium ion binding; binding; metal ion binding; ion binding

References:
PMID 15489334, PMID 16710414, PMID 15302935, PMID 9742942, PMID 10899159

Protein: Annexin A9 (gene ANXA9, UniProt O76027, HMDBP10988, locus 1q21); also called Annexin XXXI, Annexin-31, Annexin-9, Pemphaxin